MNXR171932: reaction in the MetaNetX namespace

Reaction: ilicicolin A epoxide (MNXM748308) = ilicicolin C (MNXM748309)
Mass and charge balanced.

The same reaction in each source database:
- Rhea 63096: ilicicolin A epoxide = ilicicolin C
